yrk (ZFIN:ZDB-GENE-030131-9517)
GO-CAM causal activity model. Organism: Danio rerio.

Annotated activities:
- yrk acts causally upstream of or within macrophage chemotaxis [PMID 25488917]